# pyruvate dehydrogenase (NADP+)
EC 1.2.1.51
Class: Oxidoreductases > Acting on the aldehyde or oxo group of donors > With NAD+ or NADP+ as acceptor
Systematic name: pyruvate:NADP+ 2-oxidoreductase (CoA-acetylating)

Reaction
  pyruvate + CoA + NADP+ = acetyl-CoA + CO2 + NADPH

Reactions in KEGG
  Pyruvate + CoA + NADP+ <=> Acetyl-CoA + CO2 + NADPH + H+ (R00210)

Substrates
  pyruvate; CoA; NADP+

Products
  acetyl-CoA; CO2; NADPH

Comment
  The Euglena enzyme can also use FAD or methyl viologen as acceptor, more slowly. The enzyme is inhibited by oxygen.

Orthologs
  pyruvate dehydrogenase (NADP+) (PNO, K21682)

History
  EC 1.2.1.51 created 1989

References
  Inui H et al. Occurrence of oxygen-sensitive, NADP+-dependent pyruvate dehydrogenase in mitochondria of Euglena gracilis. J Biochem (Tokyo) 96:931-4 (1984) PMID:6438078
  Inui H et al. Purification and characterization of pyruvate:NADP+ oxidoreductase in Euglena gracilis. J Biol Chem 262:9130-5 (1987) PMID:3110154
